hsa-miR-19a-3p
Mus musculus, miRTarBase

Content: experimentally tested microRNA to target interactions; genes are those of the organism named

Weak evidence from HITS-CLIP聽, PMID 24038734 (1):
- Zfp618 (zinc finger protein 618)
